PRY (Homo sapiens): relations recorded in Comparative Toxicogenomics Database
This database curates links between chemicals and genes. Its gene-to-gene pairs are inferred by rule, often only because both genes are linked to the same chemical, so the cited papers may not show a direct effect.

PRY is affected by CGP 52608 [PMID 28238834]; Resveratrol [PMID 25436977]; aflatoxin B1 [PMID 27153756]; cadmium atom [PMID 21297354].
PRY is in a complex with RORA.